Type: synthetic organic

Targets:
1. FFA4 receptor [Ffar4] (agonist; pEC50 6.8; mouse; PMID 27570890)
2. FFA4 receptor [FFAR4] (agonist, selective; pEC50 6.6; human; PMID 27570890)

Ligand: TUG-1197